Stress-activated signalling pathways: high osmolarity (PW002516)

Organism: Saccharomyces cerevisiae S288C
Source: YMDB

Proteins:
MAP kinase kinase PBS2 (PBS2, YJL128C, P08018); Serine/threonine-protein kinase STE11 (STE11, YLR362W, P23561); Serine/threonine-protein kinase SSK22 (SSK22, YCR073C, P25390); Mitogen-activated protein kinase HOG1 (HOG1, YLR113W, P32485); Osmosensing histidine protein kinase SLN1 (SLN1, YIL147C, P39928); High osmolarity signaling protein SHO1 (SHO1, YER118C, P40073); MAP kinase kinase kinase SSK2 (SSK2, YNR031C, P53599); Osmolarity two-component system protein SSK1 (SSK1, YLR006C, Q07084); Phosphorelay intermediate protein YPD1 (YPD1, YDL235C, Q07688)

Metabolites:
phosphate